Organism: Homo sapiens
Source: UniProt keyword, keyword

Members (2919):
2, A1BG, A2M, AADAC, AAMP, AARS1, AASDHPPT, ABAT, ABHD16A, ABI1, ABO, ABRACL, ACAA2, ACACA, ACAD8, ACADM, ACADS, ACADVL, ACAN, ACAT1, ACAT2, ACBD3, ACE, ACE2, ACHE, ACIN1, ACKR1, ACO1, ACO2, ACOT1, ACOT7, ACOX2, ACP1, ACP2, ACP3, ACP5, ACP6, ACRV1, ACSL1, ACSM2B, ACSS1, ACTB, ACTG1, ACTL6A, ACTL6B, ACTN1, ACTR1A, ACTR1B, ACTR2, ACTR3
ACYP1, ACYP2, ADA, ADAM10, ADAM17, ADAM32, ADAMTS13, ADAMTS4, ADAMTS7, ADAMTSL1, ADAR, ADD1, ADD2, ADGRA2, ADGRB2, ADGRE2, ADGRG1, ADGRG3, ADGRG6, ADH1A, ADH1B, ADH1C, ADH4, ADH5, ADH7, ADI1, ADIPOQ, ADISSP, ADK, ADM, ADRA2A, ADSL, AFF4, AFM, AFP, AGA, AGL, AGR2, AGR3, AGT, AGXT2, AHCY, AHSG, AIFM1, AIMP1, AIMP2, AIRE, AK1, AK2, AKAP3
AKR1A1, AKR1B1, AKR1C1, AKR1C2, AKR1C4, AKR7A2, ALAD, ALB, ALCAM, ALDH1A1, ALDH1A3, ALDH2, ALDH3A1, ALDH3A2, ALDH4A1, ALDH9A1, ALDOA, ALDOB, ALKAL2, ALOX15, ALOX5, ALPI, ALPL, ALPP, ALYREF, AMBP, AMD1, AMELX, AMH, AMN, AMTN, AMY2B, ANG, ANGPTL3, ANGPTL4, ANGPTL7, ANK1, ANKFY1, ANKRD40, ANKRD50, ANKS1A, ANP32A, ANPEP, ANXA1, ANXA2, ANXA3, ANXA4, ANXA5, ANXA6, ANXA7
AOAH, AOC1, AOC3, AP1M1, APAF1, APCS, APEH, APEX1, API5, APOA1, APOA2, APOB, APOBEC3A, APOBR, APOC1, APOC2, APOC3, APOD, APOE, APOF, APOH, APOL1, APOL2, APOM, APP, APRT, AQP1, AQP5-AS1, AREG, ARF1, ARFGEF1, ARHGAP1, ARHGAP29, ARHGAP45, ARHGDIA, ARHGDIB, ARID1A, ARL3, ARL6IP5, ARL8B, ARMC10, ARMC8, ARNT, ARPC1B, ARPC2, ARPC3, ARPC4, ARPC5, ARPC5L, ARSA
ARSB, ASAH1, ASCC1, ASCC2, ASCC3, ASPN, ASPRV1, ASS1, ATAD3A, ATG4B, ATIC, ATP1A1, ATP2A3, ATP2B4, ATP5F1A, ATP5F1B, ATP5F1C, ATP5F1D, ATP5IF1, ATP5ME, ATP5PD, ATP5PF, ATP5PO, ATP6V1C1, ATP6V1E1, ATP6V1G1, ATRAID, ATRIP, ATRN, ATXN2L, AUH, AVP, AZGP1, AZU1, B2M, B4GALT1, BAAT, BACE1, BACE2, BAMBI, BASP1, BCAM, BCAP31, BCAR1, BCAS2, BCHE, BCKDHA, BCKDHB, BCLAF1, BDKRB2
BDNF, BGLAP, BGN, BLMH, BLNK, BLVRA, BLVRB, BMP7, BMX, BOC, BOLA2, BPGM, BPHL, BPI, BPIFA1, BPIFB2, BRAF, BRCA1, BRCC3, BRD8, BRF1, BRIP1, BSG, BST1, BTAF1, BTD, BTK, BTN3A3, BTNL8, BZW1, C0HM83, C17orf99, C1QA, C1QB, C1QBP, C1QC, C1QTNF4, C1QTNF5, C1QTNF6, C1R, C1S, C1orf198, C2, C2orf88, C3, C4A, C4B, C4BPA, C5, C6
C7, C8A, C8B, C8G, C9, CA1, CA2, CA4, CA5A, CA9, CABYR, CACYBP, CAD, CADM3, CALCA, CALCB, CALCR, CALCRL, CALM1, CALM2, CALM3, CALML5, CALR, CALU, CAMK1, CAMP, CAND1, CAND2, CANX, CAP1, CAPG, CAPN2, CAPNS1, CAPRIN1, CAPZA1, CAPZA2, CAPZB, CARD8, CARTPT, CASP1, CASP10, CASP14, CASP3, CASP8, CASQ1, CAT, CAV1, CAVIN1, CAVIN2, CBLN1
CBLN3, CBLN4, CBR1, CBX1, CBX3, CBX5, CCDC134, CCL1, CCL11, CCL13, CCL14, CCL15, CCL16, CCL17, CCL18, CCL19, CCL2, CCL20, CCL21, CCL22, CCL23, CCL24, CCL26, CCL27, CCL3, CCL3L1, CCL5, CCL7, CCL8, CCM2, CCN3, CCN5, CCNH, CCNT1, CCT2, CCT3, CCT4, CCT5, CCT6A, CCT7, CCT8, CD109, CD14, CD163L1, CD164L2, CD177, CD180, CD200R1, CD226, CD244
CD27, CD276, CD300LF, CD300LG, CD320, CD34, CD36, CD3D, CD3G, CD4, CD40, CD40LG, CD44, CD46, CD47, CD48, CD52, CD55, CD58, CD59, CD5L, CD63, CD69, CD74, CD79A, CD79B, CD80, CD83, CD84, CD9, CD93, CD99, CDC42, CDC42EP1, CDC73, CDCP1, CDH1, CDH13, CDH5, CDKN1A, CDKN1B, CDKN2AIP, CDKN2AIPNL, CDKN2D, CDSN, CEACAM1, CEACAM6, CEACAM7, CEL, CELA2A
CELA3A, CELA3B, CENPE, CER1, CES1, CES2, CETP, CFB, CFD, CFH, CFHR2, CFHR4, CFHR5, CFI, CFL1, CFL2, CGA, CGB8, CGGBP1, CGN, CHAF1B, CHAT, CHGA, CHGB, CHI3L1, CHI3L2, CHIT1, CHKB, CHMP2A, CHMP4B, CHORDC1, CHRDL2, CHRNA1, CHUK, CIAO2B, CILP, CISD2, CKAP4, CKB, CKM, CKMT2, CLC, CLCA1, CLEC11A, CLEC14A, CLEC3A, CLEC3B, CLIC1, CLIC4, CLINT1
CLIP2, CLNS1A, CLPP, CLPS, CLPSL2, CLSTN1, CLTC, CLU, CMA1, CMAS, CMBL, CMPK1, CMTM6, CNDP2, CNFN, CNN2, CNN3, CNOT9, CNP, CNRIP1, CNTN1, CNTN2, COA3, COG3, COL11A1, COL12A1, COL14A1, COL15A1, COL16A1, COL17A1, COL1A1, COL1A2, COL25A1, COL2A1, COL3A1, COL4A1, COL4A2, COL4A3, COL5A1, COL5A2, COL5A3, COL6A1, COL6A2, COL6A3, COL7A1, COL9A1, COMP, COMT, COPA, COPB2
COPE, COPRS, COPS2, COPS3, COPS4, COPS5, COPS6, COPS7A, COPS8, COPZ1, COQ8A, CORO1A, COTL1, COX4I1, COX5A, COX5B, COX6A1, COX6C, COX7A1, COX7A2, COX7B, COX7C, COX8A, CP, CPA1, CPA2, CPA3, CPB1, CPB2, CPM, CPN1, CPN2, CPNE3, CPO, CPQ, CPSF6, CPT2, CR2, CRAT, CREG1, CRELD2, CRH, CRHBP, CRHR1, CRIM1, CRIPTO, CRISP1, CRLF1, CRMP1, CRP
CRYAA, CRYAB, CRYBA1, CRYBA4, CRYBB1, CRYBB2, CRYGC, CRYGD, CRYGS, CRYM, CS, CSE1L, CSF1, CSF3, CSF3R, CSH1, CSH2, CSMD2, CSN1S1, CSN2, CSN3, CSNK1A1, CST1, CST2, CST3, CST4, CST5, CST9L, CSTA, CSTB, CSTF1, CTBP1, CTBP1-DT, CTBP2, CTCF, CTHRC1, CTNNA1, CTNS, CTSA, CTSB, CTSC, CTSD, CTSE, CTSG, CTSH, CTSL, CTSS, CTSW, CUBN, CUL9
CUTA, CWC15, CXCL1, CXCL10, CXCL11, CXCL14, CXCL17, CXCL2, CXCL3, CXCL5, CXCL6, CXCL8, CXCL9, CYB561D2, CYB5A, CYB5R1, CYB5R3, CYBA, CYBB, CYCS, CYFIP1, CYP11A1, CYP11B1, CYP19A1, CYP1A2, CYP27C1, CYP2A6, CYP2C19, CYP2C8, CYP2C9, CYP2E1, CYP2J2, CYP2U1, CYP3A4, CYP3A7, CYP4A11, CYP4F2, CYREN, CYTL1, CZIB, DAD1, DAP, DAZAP1, DBH, DBI, DBN1, DBT, DCAF1, DCD, DCK
DCN, DCPS, DCTD, DCTN2, DCTN3, DCXR, DDAH1, DDAH2, DDIT4, DDR1, DDT, DDX17, DDX18, DDX21, DDX23, DDX3X, DDX47, DEFA1B, DEFA3, DEFA4, DEFA5, DEFA6, DEFB1, DEFB103B, DEFB127, DEK, DFFA, DHPS, DHRS2, DHRSX, DHX33, DHX38, DHX9, DIABLO, DIAPH1, DIDO1, DKC1, DKK1, DKK3, DKK4, DLK1, DLL4, DLST, DMAC2L, DMAP1, DMBT1, DMKN, DMTN, DMXL2, DNAAF5
DNAJB1, DNAJB4, DNAJB6, DNAJC19, DNAJC2, DNAJC24, DNAJC7, DNASE1, DOHH, DOK2, DPEP1, DPM2, DPM3, DPP3, DPP4, DPP7, DPYD, DPYSL2, DPYSL3, DPYSL4, DPYSL5, DR1, DRAP1, DRAXIN, DSC1, DSC3, DSTN, DUT, DYNC1I2, DYNLRB1, DYNLRB2, ECH1, ECHS1, ECI1, EDAR, EDF1, EDN1, EDN2, EDN3, EEA1, EEF1A1, EEF1A1P5, EEF1B2, EEF1D, EEF1E1, EEF1G, EEF2, EFEMP2, EFHD2, EFNA1
EFNA4, EFNB1, EFNB3, EGF, EGFL8, EGFLAM, EGFR, EHD1, EHD2, EHD3, EIF1AD, EIF2A, EIF2AK2, EIF2B3, EIF2S3, EIF3A, EIF3E, EIF3G, EIF3I, EIF3J, EIF3K, EIF3M, EIF4A3, EIF4B, EIF4E, EIF4EBP1, EIF4G2, EIF4H, EIF5A, EIF5B, ELANE, ELK1, ELOB, ELP1, EMC3, EMD, EMG1, EML4, ENAH, ENDOU, ENG, ENO1, ENO2, ENOX2, ENPEP, ENPP1, ENPP2, ENPP3, ENPP7, ENTPD1
EP300, EPB41, EPB41L2, EPB42, EPC1, EPCAM, EPGN, EPHA3, EPHB1, EPHB6, EPHX1, EPHX2, EPO, EPPK1, EPX, ERAP1, ERC1, ERF, ERGIC1, ERH, ERI1, ERLIN1, ERLIN2, ERO1A, ERP29, ERP44, ERVK-10, ESAM, ESD, ESPL1, ESR1, ESRRA, ESYT1, ETF1, ETFA, EWSR1, EXO1, EXOC1, EXOC4, EXOSC3, EXOSC4, EXOSC7, EXTL2, EZR, F10, F11, F11R, F12, F13A1, F13B
F2, F7, F8, F9, FAAH, FABP3, FABP4, FABP5, FABP7, FAH, FAM20C, FAM3B, FAM50A, FANCF, FANCI, FAP, FARSA, FAS, FASN, FAU, FBLN1, FBN1, FBP1, FBXO25, FCER1A, FCER2, FCGR1A, FCGR2A, FCGRT, FCN1, FCN2, FCN3, FCRL2, FCRLA, FEN1, FERMT3, FGA, FGB, FGF1, FGF19, FGF2, FGF21, FGF23, FGF7, FGF9, FGFBP1, FGFR1, FGFR4, FGFRL1, FGG
FGL1, FH, FHL1, FHOD1, FIBIN, FIS1, FKBP14, FKBP1A, FKBP4, FLG, FLG2, FLII, FLNA, FLNC, FLRT2, FLT1, FLT4, FMO3, FN1, FN3K, FOLH1, FOLR1, FOLR2, FRYL, FRZB, FSCN1, FSHB, FST, FSTL1, FSTL3, FTL, FUBP1, FUBP3, FUS, FUT6, FXN, FXR1, FXYD3, FYB1, FZD3, G3BP1, G3BP2, G6PD, GAA, GABBR1, GABBR2, GABPB1, GABRB3, GAL, GAL3ST1
GALC, GALK1, GALNS, GALNT2, GANAB, GAPDH, GAST, GATA1, GATD3, GBA1, GBA2, GC, GCA, GCG, GCHFR, GCN1, GDI1, GDNF, GEMIN5, GEMIN6, GEMIN7, GET4, GFAP, GFRA3, GFUS, GGT1, GH1, GH2, GHR, GHRH, GHRL, GIP, GKN2, GLA, GLB1, GLIPR1L1, GLIPR2, GLO1, GLOD4, GLRX, GLRX3, GLS, GLUD1, GM2A, GMEB1, GMEB2, GMPS, GNA11, GNAI1, GNAS
GNB1, GNB2, GNB3, GNB4, GNG5, GNPAT, GNRH1, GNS, GORASP2, GOSR2, GOT1, GOT2, GP1BA, GP1BB, GP5, GP6, GP9, GPA33, GPAA1, GPAT4, GPC1, GPC3, GPD2, GPI, GPLD1, GPN1, GPR15LG, GPS1, GPT, GPX3, GRB10, GRB2, GREM1, GRIPAP1, GRN, GRSF1, GRTP1, GSDMA, GSDMB, GSDMD, GSN, GSR, GSS, GSTA1, GSTA2, GSTM1, GSTM2, GSTM3, GSTM4, GSTO1
GSTP1, GSTT1, GSTT2, GSTT2B, GTF2A1, GTF2E1, GTF2E2, GTF2F1, GTF2F2, GTF2H2, GTF2H3, GTF2I, GTF3C1, GTF3C2, GTF3C4, GTPBP3, GTPBP4, GUCA2A, GUCA2B, GUCY1B1, GUSB, GYPA, GYPB, GYPC, GZMA, GZMB, GZMK, H1-0, H1-10, H1-2, H1-3, H1-4, H1-5, H2BC11, H2BC12, H2BC12L, H2BC13, H2BC14, H2BC15, H2BC17, H2BC21, H2BC26, H2BC5, H2BC7, H2BC9, H3-3A, H3C11, H3C15, H4C4, HABP2
HADHB, HAGH, HAMP, HAX1, HBA2, HBB, HBD, HBE1, HBEGF, HBG1, HBG2, HBZ, HCFC1, HCLS1, HDGF, HDHD2, HDLBP, HDX, HEBP2, HEXA, HEXB, HGF, HGFAC, HGH1, HIBADH, HIF1A, HIGD1A, HINT1, HIP1R, HK1, HLA-A, HLA-B, HLA-DQA1, HLA-DQB1, HLA-DRA, HLA-DRB1, HLA-DRB5, HM13, HMBS, HMGA1, HMGA2, HMGB1, HMGN1, HMGN2, HMHB1, HMOX2, HNRNPA0, HNRNPA1, HNRNPA2B1, HNRNPA3
HNRNPAB, HNRNPC, HNRNPD, HNRNPDL, HNRNPF, HNRNPH1, HNRNPH2, HNRNPH3, HNRNPK, HNRNPL, HNRNPM, HNRNPR, HNRNPU, HNRNPUL2, HP, HP1BP3, HPGD, HPRT1, HPSE, HPX, HRAS, HRG, HSD11B2, HSD17B1, HSD17B12, HSD17B4, HSD3B1, HSDL1, HSF1, HSF2, HSP90AA1, HSP90AB1, HSP90B1, HSPA1A, HSPA1B, HSPA4, HSPA5, HSPA8, HSPA9, HSPB1, HSPB6, HSPD1, HSPE1, HSPG2, HSPH1, HTATSF1, HTN1, HTN3, HTRA1, HTRA2
HYAL1, HYOU1, IAPP, IARS1, IBSP, ICAM1, ICAM2, ICAM3, ICOS, IDE, IDH1, IDH3A, IDO1, IDS, IFI30, IFI35, IFNA10, IFNA13, IFNA14, IFNA17, IFNA2, IFNA21, IFNA4, IFNA5, IFNA6, IFNA7, IFNA8, IFNAR2, IFNG, IFNGR1, IFNK, IFNW1, IGF1, IGF1R, IGF2, IGF2BP1, IGF2R, IGFALS, IGFBP1, IGFBP2, IGFBP3, IGFBP4, IGFBP5, IGFBP6, IGFBP7, IGFL1, IGFL3, IGHA1, IGHA2, IGHD
IGHE, IGHG1, IGHG2, IGHG3, IGHG4, IGHM, IGHMBP2, IGHV1-2, IGHV1-46, IGHV1-69, IGHV2-5, IGHV2-70, IGHV3-11, IGHV3-13, IGHV3-23, IGHV3-30, IGHV3-33, IGHV3-48, IGHV3-53, IGHV3-7, IGHV3-9, IGHV4-34, IGHV4-39, IGHV4-59, IGKC, IGKV1-16, IGKV1-17, IGKV1-33, IGKV1-39, IGKV1-5, IGKV1D-12, IGKV1D-33, IGKV2D-28, IGKV2D-40, IGKV3-15, IGKV3-20, IGKV4-1, IGLC1, IGLC2, IGLC3, IGLV1-40, IGLV1-44, IGLV1-47, IGLV1-51, IGLV2-11, IGLV2-14, IGLV2-23, IGLV2-8, IGLV3-1, IGLV3-19
IGLV3-21, IGLV3-25, IGLV3-27, IGLV6-57, IGSF8, IKBKB, IKBKG, IL10, IL10RA, IL10RB, IL12A, IL12B, IL16, IL17A, IL17F, IL17RA, IL17RB, IL17RC, IL18, IL18BP, IL18R1, IL19, IL1A, IL1B, IL1RL1, IL1RN, IL2, IL20, IL20RA, IL20RB, IL21R, IL22, IL22RA2, IL24, IL25, IL2RG, IL31RA, IL33, IL37, IL4, IL4I1, IL5, IL6, IL6R, IL6ST, ILF2, ILF3, IMMT, IMPDH1, IMPDH2
IMPG1, IMPG2, INA, INF2, ING2, ING3, INHA, INHBB, INPP5B, INS, INSIG1, INSL3, INSL4, INSL5, INSR, IPO4, IPO5, IPO7, IPO9, IQGAP1, IQGAP2, IRAG2, IRAK1, IRF9, IRGQ, IRS4, ISG15, ITCH, ITGA2, ITGA2B, ITGA3, ITGA4, ITGA5, ITGA6, ITGA7, ITGA9, ITGAE, ITGAL, ITGAM, ITGAV, ITGAX, ITGB1, ITGB2, ITGB3, ITGB4, ITGB7, ITIH1, ITIH2, ITIH3, ITIH4
ITK, ITLN1, ITPA, IVD, IVL, JAM2, JAM3, JAML, JCHAIN, JPT1, JUN, JUP, KARS1, KAT5, KAZALD1, KCTD2, KCTD5, KDM1A, KEL, KHDRBS1, KHDRBS3, KHSRP, KIN, KIR2DL1, KIRREL2, KISS1, KIT, KITLG, KLHL15, KLHL21, KLK1, KLK14, KLK3, KLK4, KLK6, KLK7, KLKB1, KMT2A, KMT5A, KNG1, KPNA1, KPNA2, KPNB1, KRAS, KRR1, KRT1, KRT10, KRT12, KRT13, KRT16
KRT18, KRT19, KRT20, KRT6A, KRT6B, KRT6C, KRT7, KRT8, KRT9, KTN1, L1CAM, LACRT, LALBA, LAMA2, LAMB3, LAMC2, LAMP1, LAMP2, LAMTOR1, LAMTOR5, LANCL1, LAP3, LARP1, LARP4, LASP1, LAT, LBP, LCAT, LCN1, LCN2, LCP1, LCP2, LCTL, LDHA, LDHB, LDLR, LEF1, LEPR, LGALS1, LGALS3BP, LGALS7B, LGMN, LHB, LIF, LIG4, LILRA3, LIM2, LIMS1, LIN7C, LINC-PINT
LIPA, LIPC, LIPF, LMAN1, LMNA, LMNB1, LMNB2, LNPEP, LORICRIN, LOXL4, LPL, LPO, LRG1, LRP1, LRPAP1, LRPPRC, LRRC26, LRRC47, LRRC55, LRRC59, LRRC8A, LRRFIP2, LRRN1, LSM11, LSM12, LSM2, LSM3, LSM4, LSM5, LSM6, LSM7, LSM8, LSP1, LSS, LTA, LTA4H, LTB, LTBP1, LTC4S, LTF, LUM, LUZP1, LVRN, LY6D, LY75, LY86, LYPD3, LYPD5, LYPD6, LYPLAL1
LYRM4, LYZ, MAD2L1, MAGED2, MAGOHB, MAN2B1, MANF, MAOA, MAOB, MAP1B, MAP2K1, MAP2K2, MAP4, MAPK1, MAPK10, MAPK14, MAPK1IP1L, MAPK3, MAPK7, MAPKAP1, MAPRE1, MAPT, MASP1, MASP2, MAT2B, MATR3, MB, MB21D2, MBL2, MBP, MBTPS1, MCAM, MCCC1, MCCC2, MCL1, MCM3, MCM7, MDH1, MDK, ME2, MED1, MED12, MED13, MED14, MED15, MED16, MED17, MED20, MED23, MED24
MED25, MED26, MED4, MED6, MED7, MED8, MELTF, MEP1B, METAP2, METTL26, METTL3, MFAP4, MFGE8, MGAM, MGAT2, MGAT5, MGMT, MGP, MIA, MIEF1, MIF, MLC1, MLDHR, MLEC, MLN, MMP1, MMP11, MMP13, MMP14, MMP19, MMP2, MMP24OS, MMP3, MMP7, MMP8, MMP9, MMRN1, MMUT, MNAT1, MNDA, MOB1A, MOB4, MORF4L1, MORF4L2, MPI, MPIG6B, MPO, MPP1, MPST, MPZ
MPZL1, MPZL3, MRC1, MRC2, MRGBP, MRPL12, MSH6, MSLN, MSMB, MSN, MST1, MT1E, MT1F, MT1G, MT1H, MT1X, MT2A, MT3, MTCH2, MTERF1, MTERF2, MTERF3, MTERF4, MTHFD1, MTHFD1L, MTIF3, MTREX, MUC1, MUC16, MUC5AC, MUC5B, MUC7, MUCL1, MVP, MX1, MYCBP, MYCL, MYDGF, MYH14, MYH9, MYL2, MYL3, MYL6, MYLK, MYO1C, MYO1D, MYO1G, MYO5C, MYOC, Mgu
NAAA, NACA, NAGA, NAGK, NAGLU, NAGPA, NANS, NAPSA, NARS1, NAT2, NBEAL2, NBL1, NBN, NCAPD2, NCBP1, NCBP2, NCF4, NCK1, NCL, NCOA5, NDOR1, NDRG1, NDUFA11, NDUFA8, NDUFAB1, NDUFB2, NDUFB9, NDUFS1, NDUFS3, NEDD4L, NEDD8, NEFL, NEFM, NEIL2, NEK9, NELFA, NELFB, NELFCD, NELFE, NELL2, NETO2, NEU1, NFATC3, NFE4, NFIC, NFKB1, NFKB2, NHERF1, NIBAN2, NID2
NIFK, NKG7, NLE1, NLGN4X, NLRP1, NME1, NME2, NME4, NMNAT1, NNMT, NOB1, NOL8, NONO, NOP56, NOS3, NOTCH1, NPB, NPC2, NPEPPS, NPLOC4, NPM1, NPM3, NPPA, NPPB, NPPC, NPR3, NPTN, NPVF, NR2F1, NRF1, NRG1, NRP1, NSFL1C, NSUN2, NSUN5, NT5C, NT5C3A, NT5E, NTHL1, NTM, NTMT1, NTNG1, NTRK3, NUAK2, NUBP2, NUCB2, NUDT1, NUDT21, NUFIP2, NUP153
NUP205, NUP98, NUTF2, NXPH3, OAS2, OAS3, OAT, OFD1, OGN, OGT, OLFML1, OMG, OPRPN, ORM1, OSM, OTOR, OTUB1, OTUD4, OXCT1, OXT, P01358, P01858, P02728, P02729, P0DOX2, P0DOX3, P0DOX4, P0DOX5, P0DOX6, P0DOX7, P0DOX8, P22103, P3H4, P4HB, P69208, PA2G4, PABPC1, PABPC4, PABPN1, PAEP, PAFAH1B2, PAFAH1B3, PAG1, PAH, PAICS, PAK2, PANK2, PAPOLG, PAPPA, PAPPA2
PARK7, PARL, PARM1, PARP1, PARP4, PARVA, PBLD, PCBD1, PCBP1, PCBP2, PCCA, PCCB, PCDHA2, PCDHB10, PCDHB16, PCID2, PCMT1, PCNA, PCOLCE, PCOLCE2, PCSK9, PCYOX1, PCYOX1L, PDCD10, PDCD11, PDCD1LG2, PDCD5, PDCD6IP, PDCL, PDE3A, PDGFB, PDGFRB, PDHA1, PDHB, PDIA3, PDIA4, PDIA6, PDLIM1, PDLIM5, PDLIM7, PDPK1, PDPN, PDXP, PEA15, PEAR1, PEBP1, PEBP4, PEPD, PEX14, PF4
PF4V1, PFKL, PFN1, PFN2, PGA3, PGA4, PGA5, PGAM1, PGAM5, PGC, PGF, PGK1, PGLS, PGLYRP2, PGM2, PGM5, PGR, PGRMC1, PHB1, PHB2, PHGDH, PHPT1, PI15, PI16, PI3, PI4KB, PIDD1, PIEZO1, PIGBOS1, PIGK, PIGP, PIGQ, PIGR, PIGS, PIGT, PIGU, PIGY, PIK3CD, PIK3IP1, PIK3R4, PIM1, PIN4, PIP, PIP4K2A, PITPNA, PJA2, PKD2, PKM, PLA2G12B, PLA2G15
PLA2G1B, PLA2G2A, PLA2G4A, PLA2G4F, PLA2G7, PLAT, PLAU, PLAUR, PLBD2, PLCB4, PLEC, PLG, PLOD1, PLP1, PLPP6, PLRG1, PLS3, PLSCR1, PLTP, PMEL, PMP2, PMPCB, PNKP, PNMA2, PNMT, PNN, PNP, PNPO, PODXL, PODXL2, POGLUT1, POLA1, POLD3, POLDIP3, POLE, POLE3, POLGARF, POLH, POLR1C, POLR1D, POLR2C, POLR2E, POLR2H, POLR2J, POMC, POMP, PON1, POP4, POP7, POR
POU2AF1, PPA1, PPA2, PPBP, PPIA, PPIB, PPID, PPIH, PPME1, PPP1CA, PPP1CB, PPP1CC, PPP1R10, PPP1R12A, PPP1R1A, PPP1R2, PPP2CA, PPP2CB, PPP2R1A, PPP2R3A, PPP2R5A, PPP2R5B, PPP2R5D, PPP2R5E, PPP3R1, PPP6C, PPY, PQBP1, PRB1, PRB2, PRB3, PRB4, PRCP, PRDX1, PRDX2, PRDX3, PRDX4, PRDX5, PRDX6, PRELP, PREP, PREX1, PRG2, PRH2, PRKAG1, PRKAR1A, PRKCA, PRKCB, PRKCSH, PRL
PRM1, PRM2, PRMT5, PRND, PRNP, PROC, PROK1, PROK2, PROM1, PROSER2, PROZ, PRPF19, PRPF3, PRPF31, PRPF4, PRPF6, PRPF8, PRPS1, PRPS1L1, PRPS2, PRPSAP2, PRR4, PRRC2C, PRRT3, PRSS1, PRSS2, PRSS8, PRTN3, PRXL2A, PSAP, PSCA, PSEN1, PSIP1, PSMA1, PSMA2, PSMA3, PSMA4, PSMA5, PSMA6, PSMA7, PSMB1, PSMB2, PSMB3, PSMB4, PSMB5, PSMB6, PSMB7, PSMC1, PSMC2, PSMC3
PSMC4, PSMC6, PSMD11, PSMD12, PSMD14, PSMD2, PSMD4, PSMD5, PSME1, PSME2, PSME3, PSPC1, PTBP1, PTBP2, PTGDS, PTGES3, PTGFRN, PTH, PTHLH, PTK2, PTMA, PTMS, PTN, PTPA, PTPN1, PTPN12, PTPRJ, PTPRN, PUF60, PUM3, PVALB, PXDN, PYCR1, PYCR2, PYGB, PYY, PZP, QARS1, QDPR, QNG1, RAB11A, RAB11B, RAB14, RAB18, RAB1A, RAB1B, RAB21, RAB27A, RAB27B, RAB32
RAB34, RAB37, RAB6A, RABEP1, RAC2, RACK1, RAD21, RAD23B, RAD9A, RAF1, RALBP1, RALY, RAN, RANBP1, RANGAP1, RAP1A, RAP1B, RARRES2, RARS1, RASA1, RB1, RBBP4, RBBP7, RBL1, RBM17, RBM25, RBM28, RBM3, RBM39, RBM4B, RBMX, RBP3, RBP4, RBX1, RCC1, RCN2, RCVRN, RECQL, REG1A, REG3A, REG3G, REG4, RELT, REN, RENBP, REPIN1, RFC1, RFC2, RFC4, RFX5
RFXANK, RFXAP, RHAG, RHCE, RHD, RHOA, RHOB, RIDA, RINT1, RIOK1, RLN2, RLN3, RNASE1, RNASE2, RNASE3, RNASE4, RNASE7, RNASE9, RNF11, RNF8, RNH1, RO60, ROCK1, ROR2, RPA1, RPA2, RPE65, RPL10, RPL11, RPL13A, RPL14, RPL17, RPL18, RPL19, RPL21, RPL22, RPL24, RPL26L1, RPL27, RPL28, RPL29, RPL3, RPL32, RPL34, RPL35, RPL36, RPL36AL, RPL4, RPL5, RPL6
RPL7, RPL8, RPL9P8, RPLP0, RPLP2, RPN2, RPP14, RPP30, RPP38, RPP40, RPRD1A, RPS10, RPS11, RPS12, RPS13, RPS14, RPS15, RPS15A, RPS16, RPS17, RPS18, RPS19, RPS2, RPS20, RPS21, RPS23, RPS24, RPS25, RPS26, RPS27, RPS27A, RPS28, RPS29, RPS3, RPS3A, RPS4X, RPS5, RPS6, RPS7, RPS8, RPS9, RPSA, RRAS, RRP9, RRS1, RSL1D1, RSU1, RTCA, RTCB, RTN4
RTN4R, RUFY3, RUVBL1, RUVBL2, RYR1, S100A11, S100A12, S100A2, S100A4, S100A6, S100A7, S100A8, S100A9, S100B, S100P, S100Z, SAA1, SAA2, SAA4, SAE1, SAFB, SAMHD1, SARAF, SARNP, SART3, SAT1, SBDS, SCCPDH, SCD, SCEL, SCFD1, SCG5, SCGB1A1, SCGB1D1, SCGB1D4, SCGB2A1, SCGB3A1, SCP2, SCPEP1, SCRG1, SCRIB, SCRN1, SCT, SDCBP, SDHA, SDS, SEC13, SEC22B, SEC23IP, SEC61B
SELENBP1, SELENOF, SELENOK, SELENOP, SELPLG, SEMA4B, SEMA6B, SEMG1, SEMG2, SENP8, SEPHS1, SEPTIN11, SEPTIN2, SEPTIN4, SEPTIN5, SEPTIN6, SERBP1, SERPINA1, SERPINA10, SERPINA3, SERPINA4, SERPINA5, SERPINA6, SERPINA7, SERPINB1, SERPINB2, SERPINB3, SERPINB4, SERPINB5, SERPINB6, SERPINC1, SERPIND1, SERPINE1, SERPINE2, SERPINF1, SERPINF2, SERPING1, SET, SETD7, SF1, SF3A2, SF3A3, SF3B2, SF3B3, SF3B4, SF3B6, SFN, SFPQ, SFRP1, SFRP2
SFTA2, SFTPB, SFTPC, SFTPD, SFXN1, SGCB, SGSH, SGTA, SH3BGRL3, SHBG, SHH, SHISA2, SHTN1, SI, SIDT2, SIGMAR1, SIRT4, SIT1, SKAP1, SKP1, SKP2, SLAMF6, SLAMF7, SLAMF8, SLC16A3, SLC25A11, SLC25A4, SLC25A5, SLC25A6, SLC29A1, SLC2A1, SLC39A6, SLC3A2, SLC4A1, SLC5A5, SLC7A1, SLC7A5, SLIT2, SLPI, SLTM, SLURP1, SMAD1, SMAD2, SMAD5, SMARCC1, SMC1A, SMC3, SMCHD1, SMIM1, SMIM26
SMNDC1, SMPD1, SMR3B, SMS, SMU1, SMUG1, SNAP23, SNAPC1, SNCA, SNCB, SND1, SNRNP200, SNRNP27, SNRNP70, SNRPA, SNRPA1, SNRPB, SNRPD1, SNRPD2, SNRPD3, SNRPF, SNRPN, SNTB1, SNU13, SNUPN, SNW1, SNX17, SNX3, SOD1, SOD2, SOD3, SORD, SORL1, SORT1, SOST, SOSTDC1, SP1, SPACA1, SPACA3, SPACA4, SPARC, SPCS2, SPESP1, SPIN2A, SPINDOC, SPINK1, SPINK2, SPINK5, SPINK6, SPINK9
SPINT1, SPINT2, SPN, SPOCK1, SPOCK2, SPON2, SPP1, SPRR1A, SPRR1B, SPRR3, SPTA1, SPTAN1, SPTB, SQSTM1, SRCIN1, SREBF1, SREBF2, SREK1, SRF, SRGN, SRI, SRP14, SRP19, SRP72, SRP9, SRPK1, SRR, SRRM1, SRRM2, SRSF1, SRSF2, SRSF3, SRSF4, SRSF5, SRSF6, SRSF7, SSBP1, SSR1, SSRP1, ST13, STAB2, STAM, STAT1, STAT2, STATH, STC1, STIM2, STIP1, STK3, STK38
STK38L, STK4, STMN1, STMN2, STOM, STOML2, STRAP, STS, STUB1, STX7, SUB1, SUGT1, SULT1A1, SULT1A3, SULT2A1, SUMF1, SUMF2, SUPT16H, SUPT3H, SUPT5H, SYNCRIP, SYNGR2, TAC1, TAF10, TAF11, TAF12, TAF15, TAF1A, TAF1B, TAF1C, TAF4, TAF4B, TAF5, TAF5L, TAF6, TAF6L, TAF8, TAF9, TAFA5, TAGLN2, TAGLN3, TAPBP, TAPBPL, TARBP1, TARDBP, TARS3, TASP1, TBC1D10A, TBC1D22A, TBC1D22B
TBXA2R, TBXAS1, TCEA1, TCERG1, TCN2, TCOF1, TCP1, TDG, TEAD1, TEC, TEK, TEKT2, TERF1, TF, TFAM, TFAP2A, TFAP2C, TFAP4, TFCP2, TFF1, TFF3, TFG, TFPI, TFPI2, TFRC, TG, TGFB1, TGFB2, TGFBI, TGFBR1, TGFBR2, TGM2, TGM3, TGM5, THBD, THOP1, THRAP3, TIE1, TIMM50, TIMP1, TIMP2, TIMP3, TINAGL1, TK2, TKT, TLE1, TLE3, TLL2, TLN1, TLR1
TLR3, TLR4, TLR5, TM2D1, TMED1, TMED10, TMED9, TMEFF2, TMEM109, TMEM123, TMEM25, TMEM258, TMEM40, TMEM9B, TMIGD2, TMOD1, TMOD2, TMOD3, TMPO, TMPRSS11D, TMSB15A, TMSB15B, TMSB4X, TNC, TNF, TNFAIP6, TNFRSF10B, TNFRSF10C, TNFRSF10D, TNFRSF11B, TNFRSF14, TNFRSF18, TNFRSF19, TNFRSF1A, TNFRSF1B, TNFRSF6B, TNFRSF9, TNFSF13B, TNFSF15, TNNC1, TNNC2, TNNI3, TNNT2, TNS1, TNXB, TOE1, TOMM22, TOMM40, TOP1, TOP2A
TP53, TP53I3, TPBG, TPI1, TPM1, TPM2, TPM3, TPM4, TPMT, TPP1, TPP2, TPR, TPSAB1, TPT1, TRA2B, TRAK1, TRAT1, TREH, TRIM24, TRIM28, TRIM32, TRRAP, TSEN15, TSHB, TSHR, TSR1, TST, TSTD1, TTN, TTR, TUBA1A, TUBA1B, TUBA1C, TUBA4A, TUBAL3, TUBB, TUBB1, TUBB2A, TUBB2B, TUBB3, TUBB4A, TUBGCP4, TUFM, TUT1, TWF1, TWF2, TXN, TXN2, TXNDC12, TXNDC17
TXNL1, TXNL4A, TXNRD1, TYMP, TYMS, TYRP1, U2AF1, U2AF1L4, U2AF2, UAP1, UBA1, UBA52, UBA7, UBASH3B, UBB, UBC, UBE2B, UBE2D2, UBE2G1, UBE2K, UBE2L3, UBE2L6, UBE2N, UBE2V1, UBE2V2, UBE3A, UBE3C, UBE4A, UBQLN1, UBR4, UBXN1, UCHL1, UGT2B15, ULBP2, UMOD, UNG, UQCC3, UQCR10, UQCRC1, UQCRC2, UQCRFS1, UQCRQ, UROD, USE1, USF1, USP15, USP5, USP7, UTS2, UTY
VAMP3, VAMP7, VAMP8, VAPB, VARS1, VASP, VAT1, VCAM1, VCAN, VCL, VCP, VDAC1, VDAC2, VEGFA, VEGFC, VEGFD, VGF, VIL1, VIM, VIP, VIRMA, VMO1, VSIG2, VSIG4, VSIR, VSTM1, VTA1, VTN, VWF, WARS1, WAS, WBP11, WDR1, WDR4, WDR77, WNK1, WRN, WTAP, XCL2, XK, XKR8, XPC, XPNPEP1, XPO1, XPO4, XPO5, XPO7, XPOT, XRCC5, XRCC6
XYLT1, YARS1, YBX1, YEATS4, YTHDF2, YTHDF3, YWHAB, YWHAE, YWHAG, YWHAH, YWHAQ, YWHAZ, YY1, ZC3HAV1L, ZFP91, ZG16, ZG16B, ZW10, ZYX

Category: Direct protein sequencing